Articaine hydrochloride (JAN/USP)
KEGG drug D02991

Properties:
Formula: C13H20N2O3S. HCl
Exact mass: 320.0961
Mol weight: 320.84

Efficacy:
Anesthetic (local)

Targets:
SCN1A
SCN2A
SCN3A
SCN4A
SCN5A
SCN8A
SCN9A
SCN10A
SCN11A

Pathways of the targets:
Dopaminergic synapse (hsa04728)

Class:
Neuropsychiatric agent
DG02030  Anesthetics
DG01675  Local anesthetic
DG01673  Amide type local anesthetic

Classification:
Anatomical Therapeutic Chemical (ATC) classification > N NERVOUS SYSTEM > N01 ANESTHETICS > N01B ANESTHETICS, LOCAL > N01BB Amides > N01BB08 Articaine
USP drug classification > Ophthalmic Agents > Ophthalmic Agents, Other > Articaine
Drug groups > Neuropsychiatric agent > DG02030  Anesthetics > DG01675  Local anesthetic > DG01673  Amide type local anesthetic > DG00805  Articaine
Target-based classification of drugs > Ion channels > Voltage-gated ion channels > Sodium channels > SCN1A
Target-based classification of drugs > Ion channels > Voltage-gated ion channels > Sodium channels > SCN2A
Target-based classification of drugs > Ion channels > Voltage-gated ion channels > Sodium channels > SCN3A
Target-based classification of drugs > Ion channels > Voltage-gated ion channels > Sodium channels > SCN4A
Target-based classification of drugs > Ion channels > Voltage-gated ion channels > Sodium channels > SCN5A
Target-based classification of drugs > Ion channels > Voltage-gated ion channels > Sodium channels > SCN8A
Target-based classification of drugs > Ion channels > Voltage-gated ion channels > Sodium channels > SCN9A
Target-based classification of drugs > Ion channels > Voltage-gated ion channels > Sodium channels > SCN10A
Target-based classification of drugs > Ion channels > Voltage-gated ion channels > Sodium channels > SCN11A

Comment:
ATC code: N01BB08
Chemical structure group: DG00805
Product (DG00805): D02991<US>
Product (mixture): D11290<JP/US>

Cross-references:
CAS: 23964-57-0
PubChem: 17397147
LigandBox: D02991
J-GLOBAL: J369.157H
